Dihydroergotamine
Mus musculus, Comparative Toxicogenomics Database, MeSH D004087

Dihydroergotamine results in decreased activity of protein:
- Cyp1a1, Cyp1b1, Cyp2a4, Cyp2b10, Cyp2c29, Cyp2d22, Cyp3a11 (PMID 18420780)
